# Diltiazem Calcium Channel Vasodilation Action Pathway (SMP0126505)

Organism: Homo sapiens
Category: Metabolite Pathway / Drug Action

## Description
Diltiazem is a calcium channel blocker used to treat hypertension and to manage chronic stable angina. It can be found under the names Cardizem, Cartia, Matzim, Taztia, Tiadylt, and Tiazac. Diltiazem is a benzothiazepine derivative with antihypertensive and vasodilating properties. Approved in 1982 by the FDA, it is a member of the non-dihydropyridine calcium channel blockers drug class. It works through various mechanisms of action, but it primarily works by inhibiting the calcium influx into cardiac and vascular smooth muscle during depolarization. Compared to dihydropyridine drugs, such as nifedipine, that preferentially act on vascular smooth muscle and verapamil that directly acts on the heart muscle, diltiazem displays an intermediate specificity to target both the cardiac and vascular smooth muscle. Being a potent vasodilator, diltiazem is used clinically as an antihypertensive, anti-arrhythmic, and as an anti-anginal agent for the management of cardiovascular conditions such as hypertension, chronic stable angina, atrial fibrillation, atrial flutter. Apart from its main FDA-approved indications, diltiazem has also been used for numerous off-label indications, such as anal fissures (in topical formulations), migraine prophylaxis, pulmonary hypertension, and rest-related cramps in the lower extremities. Typically available in extended-release oral and intravenous formulations, diltiazem is marketed under various brand names with Cardizem and Tiazac being the most common ones. Excitation of cardiac muscle involves the activation of a slow calcium inward current that is induced by L-type slow calcium channels, which are voltage-sensitive, ion-selective channels associated with a high activation threshold and slow inactivation profile. L-type calcium channels are the main current responsible for the late phase of the pacemaker potential. Acting as the main Ca2+ source for contraction in smooth and cardiac muscle, activation of L-type calcium channels allows the influx of calcium ions into the muscles upon depolarization and excitation of the channel. It is proposed that this cation influx may also trigger the release of additional calcium ions from intracellular storage sites. Diltiazem is a slow calcium channel blocker that binds to the extracellular site of the alpha-1C subunit of the channel, which is thought to be the S5-6 linker region of the transmembrane domain IV and/or S6 segment of domain III. Diltiazem can get access to this binding site from either the intracellular or extracellular side, but it requires a voltage-induced conformational changes in the membrane. Diltiazem inhibits the influx of extracellular calcium across the myocardial and vascular smooth muscle cell membranes. In isolated human atrial and ventricular myocardium, diltiazem suppressed tension over the range of membrane potentials associated with calcium channel activity but had little effect on the tension-voltage relations at more positive potentials. This effect is thought to be mediated by the voltage-dependent block of the L-type calcium channels and inhibition of calcium ion release from the ER stores, without altering the sodium-calcium coupled transport or calcium sensitivity of myofilaments. Through inhibition of inward calcium current, diltiazem exerts a direct ionotropic and energy sparing effect on the myocardium. Diltiazem fslows atrioventricular nodal conduction, which is due to its ability to impede slow channel function. Reduced intracellular calcium concentrations equate to increased smooth muscle relaxation resulting in arterial vasodilation and therefore, decreased blood pressure. The decrease in intracellular calcium inhibits the contractile processes of the myocardial smooth muscle cells, causing dilation of the coronary and systemic arteries, increased oxygen delivery to the myocardial tissue, decreased total peripheral resistance, decreased systemic blood pressure, and decreased afterload. Through its actions on reducing calcium levels in cardiac and vascular smooth muscles, diltiazem causes a reduction in the contractile processes of the myocardial smooth muscle cells and vasodilation of the coronary and systemic arteries, including epicardial and subendocardial. Some side effects of using diltiazem may include dizziness, flushing, headache, and weakness.

## Proteins
Myosin light chain kinase, smooth muscle (MYLK, Q15746); Voltage-dependent L-type calcium channel subunit beta-1 (CACNB1, Q02641); Voltage-dependent L-type calcium channel subunit alpha-1C (CACNA1C, Q13936); Myosin light chain 3 (MYL3, P08590); Inositol 1,4,5-trisphosphate receptor type 1 (ITPR1, Q14643); Voltage-dependent calcium channel subunit alpha-2/delta-1 (CACNA2D1, P54289); Calmodulin; Kinase

## Genes in the diagram
PPP1CB, CALM1

## Compounds and other labels in the diagram
Activation; Calcium; Diltiazem; Inhibition; Magnesium; Manganese; Protein

## References
PMID 29126136, PMID 10226758, PMID 3019374, PMID 3417683, PMID 3357795, PMID 2789520, PMID 10198165, PMID 8575746, PMID 9160829